Reaction: H2O + 1-Carboxybiuret <-> NH3 + Urea-1,3-dicarboxylate (SABIO-RK)

Pseudomonas sp.: 1-carboxybiuret hydrolase (EC 3.5.1.131), atzG (A0A384E126), atzE (Q936X3), atzE (Q936X3). Source: An unexpected vestigial protein complex reveals the evolutionary origins of an s-triazine catabolic enzyme (PMID 29523689).
  - H2O + 1-Carboxybiuret => Urea-1,3-dicarboxylate + NH3; rate law Michaelis-Menten; concentration(unknown compound) 1.2e-08 M, Km(1-Carboxybiuret) 6.3e-05 ± 3e-06 M, kcat/Km(1-Carboxybiuret) 2.5e+05 M^-1 s^-1, kcat 15.5 ± 0.1 s^-1, concentration(1-Carboxybiuret) 0 to 0.0006 M
  - 1-Carboxybiuret + H2O => Urea-1,3-dicarboxylate + NH3; rate law Michaelis-Menten; recombinant; kcat 14.1 ± 0.2 s^-1, concentration(unknown compound) 1.2e-08 M, Km(1-Carboxybiuret) 6.1e-05 ± 3e-06 M, kcat/Km(1-Carboxybiuret) 2.3e+05 M^-1 s^-1, concentration(1-Carboxybiuret) 0 to 0.0006 M